L-tryptophan biosynthesis in Thermosipho africanus (strain TCF52B)

Class: Amino-acid biosynthesis

Sub-pathway: L-tryptophan from chorismate
Step 5 of 5: Tryptophan synthase beta chain, gene trpB (THA_1014), UniProt B7IHA8, EC 4.2.1.20
  (1S,2R)-1-C-(indol-3-yl)glycerol 3-phosphate + L-serine = D-glyceraldehyde 3-phosphate + L-tryptophan + H2O [RHEA:10532]
  Cofactors: pyridoxal 5'-phosphate
  Function: The beta subunit is responsible for the synthesis of L-tryptophan from indole and L-serine.
  Evidence for the pathway: by sequence model
